Organism: Azorhizobium caulinodans (strain ATCC 43989 / DSM 5975 / JCM 20966 / LMG 6465 / NBRC 14845 / NCIMB 13405 / ORS 571)

Sub-pathway: lipid IV(A) from (3R)-3-hydroxytetradecanoyl-[acyl-carrier-protein] and UDP-N-acetyl-alpha-D-glucosamine
Step 1 of 6: Acyl-[acyl-carrier-protein]--UDP-N-acetylglucosamine O-acyltransferase, gene lpxA (AZC_1704), UniProt A8I491, EC 2.3.1.129
  a (3R)-hydroxyacyl-[ACP] + UDP-N-acetyl-alpha-D-glucosamine = a UDP-3-O-[(3R)-3-hydroxyacyl]-N-acetyl-alpha-D-glucosamine + holo-[ACP] [RHEA:67812]
  Location: Cytoplasm
  Function: Involved in the biosynthesis of lipid A, a phosphorylated glycolipid that anchors the lipopolysaccharide to the outer membrane of the cell.
  Evidence for the pathway: by sequence model
Step 6 of 6: Tetraacyldisaccharide 4'-kinase, gene lpxK (AZC_2383), UniProt A8I6A3, EC 2.7.1.130
  a lipid A disaccharide + ATP = a lipid IVA + ADP + H(+) [RHEA:67840]
  Function: Transfers the gamma-phosphate of ATP to the 4'-position of a tetraacyldisaccharide 1-phosphate intermediate (termed DS-1-P) to form tetraacyldisaccharide 1,4'-bis-phosphate (lipid IVA).
  Evidence for the pathway: by sequence model

Pathway: lipid IV(A) biosynthesis (glycolipid biosynthesis) in Azorhizobium caulinodans (strain ATCC 43989 / DSM 5975 / JCM 20966 / LMG 6465 / NBRC 14845 / NCIMB 13405 / ORS 571).
